Dopamine D3-receptor antagonist
KEGG drug group DG01475

Class:
  Neuropsychiatric agent
  DG01478  Dopamine antagonist

Members:
  D00560  Pimozide (JP18/USP/INN)  <US>
  Olanzapine
  D00454  Olanzapine (JAN/USP/INN)  <JP/US>
  D06623  Olanzapine pamoate (USAN)  <US>
  Quetiapine
  D08456  Quetiapine (INN)
  D00458  Quetiapine fumarate (JP18/USP)  <JP/US>
  D01226  Sulpiride (JP18/USAN/INN)  <JP>
  D07312  Levosulpiride (INN)
  Cariprazine
  D09997  Cariprazine (USAN/INN)
  D09876  Cariprazine hydrochloride (JAN/USAN)  <US>
  D01468  Nemonapride (JAN/INN)  <JP>
  D02676  Oxiperomide (USAN/INN)
